Reaction: Neuromedin N (MNXM1103729) + H2O (WATER) = L-leucine (MNXM1106761) + Neuromedin N (1-4) (MNXM64500)
Mass and charge balanced.
Compounds:
- Neuromedin N (MNXM1103729; biggM:CE5797), C32H51N5O7, charge 0, SMILES CC[C@@H](C)[C@@H]([NH3+])C(=O)N1CCC[C@H]1C(=O)N[C@@H](CC1=CC=C(O)C=C1)C(=O)N[C@@H](C(=O)N[C@@H](CC(C)C)C(=O)[O-])[C@H](C)CC
- H2O (WATER; mnx:WATER), H2O, charge 0, SMILES [H]O[H]
- L-leucine (MNXM1106761; chebi:57427), C6H13NO2, charge 0, SMILES CC(C)C[C@H]([NH3+])C(=O)[O-]
- Neuromedin N (1-4) (MNXM64500; chebi:176195), C26H40N4O6, charge 0, SMILES CC[C@@H](C)[C@@H](N)C(=O)N1CCC[C@H]1C(=O)N[C@@H](CC1=CC=C(O)C=C1)C(=O)N[C@@H](C(=O)O)[C@H](C)CC

The same reaction in each source database:
- BiGG: L-Leucine + Neuromedin N (1-4) = H2O H2O + Neuromedin N
- VMH: Water + neuromedin N => L-leucine + neuromedin N (1-4)

Names: RE2273; Carboxypeptidase A

Source identifiers: BiGG RE2273C, BiGG RE2273E, VMH RE2273C, VMH RE2273E
MetaNetX MNXR103646
